qingre zaoshi liangxue fang
Rattus norvegicus, Comparative Toxicogenomics Database, MeSH C000594493

Interactions in context:
- qingre zaoshi liangxue fang inhibits the reaction [Trinitrobenzenesulfonic Acid results in increased expression of ARRB1 mRNA] (PMID 24637189)
- qingre zaoshi liangxue fang inhibits the reaction [Trinitrobenzenesulfonic Acid results in increased expression of ARRB1 protein] (PMID 24637189)
- qingre zaoshi liangxue fang inhibits the reaction [Trinitrobenzenesulfonic Acid results in increased expression of BCL2 mRNA] (PMID 24637189)
- qingre zaoshi liangxue fang inhibits the reaction [Trinitrobenzenesulfonic Acid results in increased expression of BCL2 protein] (PMID 24637189)
- qingre zaoshi liangxue fang inhibits the reaction [Trinitrobenzenesulfonic Acid results in increased expression of OPRD1 mRNA] (PMID 24637189)
- qingre zaoshi liangxue fang inhibits the reaction [Trinitrobenzenesulfonic Acid results in increased expression of OPRD1 protein] (PMID 24637189)
